Automatic matches of the figure's words to Homo sapiens gene names (unchecked): IHH, PTCH1, SMO, GLI2, GLI3, RUNX2, SOX9

Caption: Ihh signaling pathway in regulating osteoblast differentiation (refer to Pan et al. [16] and Salhotra et al. [17] for further details)
Paper: Important Role of the Ihh Signaling Pathway in Initiating Early Cranial Remodeling and Morphological Specialization in Cromileptes altivelis. Xiaoying Cao, et al. Animals (Basel). 2023 Dec;13(24). PMC10740873, F2
Pathway figure: Ihh signaling pathway in regulating osteoblast differentiation (refer to Pan et al
